Aromatic Acid Breakdown in Escherichia coli ED1a
Subsystem of iECED1_1282, a genome-scale metabolic model of Escherichia coli ED1a. It holds 1 reaction and 3 genes.

1. Phenylacetic acid transport via outer membrane porin (PACt1)
   Phenylacetic acid [extracellular space] <-> Phenylacetic acid [periplasm]
   Genes: phoE [ECED1_0275] or ompF [ECED1_0959] or ompC [ECED1_2681]

Genes: phoE, ompF, ompC